Tetrahydrofolylpolyglutamate biosynthesis in Saccharomyces cerevisiae (strain AWRI1631) (Baker's yeast)

Class: Cofactor biosynthesis

Member: Folylpolyglutamate synthase, gene MET7, UniProt B5VSC3, EC 6.3.2.17
  (6S)-5,6,7,8-tetrahydrofolyl-(gamma-L-Glu)(n) + L-glutamate + ATP = (6S)-5,6,7,8-tetrahydrofolyl-(gamma-L-Glu)(n+1) + ADP + phosphate + H(+) [RHEA:10580]
  Cofactors: a monovalent cation
  Location: Mitochondrion inner membrane. Mitochondrion matrix. Cytoplasm
  Function: Catalyzes conversion of folates to polyglutamate derivatives allowing concentration of folate compounds in the cell and the intracellular retention of these cofactors, which are important substrates for most of the folate-dependent enzymes that are involved in one-carbon transfer reactions involved in purine, pyrimidine and amino acid synthesis. Required for methionine synthesis and maintenance of intact mitochondrial DNA. Involved in telomere maintenance (By similarity).
  Evidence for the pathway: by similarity
